cellulase (GH9) (EC 3.2.1.4): catalytic mechanism

Cellulase E4 from Thermomonospora is both exo- and endo- cellulases, catalysing the hydrolysis of cellulose. It contains both a family 9 catalytic domain, exhibiting an (alpha/apha)6 barrel fold and a family III cellulose binding domain, having an antiparallel beta-sandwich fold.
Reference protein: Endoglucanase E-4, celD (P26221) of Thermobifida fusca (Thermomonospora fusca)
Reaction: water (CHEBI:15377) + cellotetraose (CHEBI:62974) => 2 cellobiose (CHEBI:17057)

Mechanism proposal 1 (rating 3 of 3): Same as the other members of family 9 cellulase, E4 endo/exocellulase cleaves cullulose with inversion of configuration at the anomeric carbon. In the mechanism, an acid protonates the glycosidic oxygen and a base extracts a nucleophilic water that attacks the anomeric carbon. Here, Glu470 is the acid. Both Asp 104 and Asp 101 hydrogen bond to the attacking water and both of them appear to contribute to the activation of the water molecule. Asp 104 appears better oriented to accept a proton from the water than Asp 101, however both residues may be able to act as the base.
Step 1. Either Asp101 or Asp104 deprotonates the water activating it for nucleophilic attack on the anomeric carbon. (Tyr252 hydrogen bonds to Asp101 which contributes to the activation of water.) This causes the glycosidic bond to be broken upon protonation by Glu470.
Step 2. Inferred step- active site is regenerated.
Chemical components: inferred reaction step, overall product formed, bimolecular nucleophilic substitution, hydrolysis, native state of enzyme regenerated, overall reactant used, proton transfer
References: (PMID:9334746); (PMID:15274620)

Catalytic residues:
- Glu470 (Glu424 in PDB 1js4 chain A, CATH 1.50.10.10): promote heterolysis, proton acceptor, proton donor
- Tyr252 (Tyr206 in PDB 1js4 chain A, CATH 1.50.10.10): electrostatic stabiliser
- Asp104 (Asp58 in PDB 1js4 chain A, CATH 1.50.10.10): activator, increase nucleophilicity, proton acceptor, proton donor
- Asp101 (Asp55 in PDB 1js4 chain A, CATH 1.50.10.10): activator, electrostatic stabiliser, increase nucleophilicity
